Desvenlafaxine Succinate
Rattus norvegicus, Comparative Toxicogenomics Database, MeSH D000069468

Desvenlafaxine Succinate results in increased expression of mRNA:
- Bdnf, S100b (PMID 35363936)

Desvenlafaxine Succinate results in increased expression of protein:
- Ngf (PMID 35363936)
